RHEA:15121: thiosulfate--dithiol sulfurtransferase

Enzyme classification: EC 2.8.1.5, thiosulfate--dithiol sulfurtransferase
Equation: dithioerythritol + thiosulfate = cis-1,2-dithiane-4,5-diol + hydrogen sulfide + sulfite + 2 H(+)
Left side:
- dithioerythritol: CHEBI:17456; formula C4H10O2S2, charge 0; SMILES O[C@H](CS)[C@@H](O)CS
- thiosulfate [trioxidosulfanidosulfate(1−)]: CHEBI:33542; formula HO3S2, charge -1; SMILES O=S(=O)([O-])S
Right side:
- cis-1,2-dithiane-4,5-diol: CHEBI:28059; formula C4H8O2S2, charge 0; SMILES O[C@@H]1CSSC[C@@H]1O
- hydrogen sulfide [hydrosulfide]: CHEBI:29919; formula HS, charge -1; SMILES [SH-]
- sulfite: CHEBI:17359; formula O3S, charge -2; SMILES O=S([O-])[O-]
- 2 x H(+) [hydron]: CHEBI:15378; formula H, charge 1; SMILES [H+]
Reaction SMILES (left to right): O[C@H](CS)[C@@H](O)CS.[H]SS(=O)(=O)[O-]>>O[C@@H]1CSSC[C@@H]1O.[H][S-].O=S([O-])[O-].[H+].[H+]
Status: approved, chemically balanced.
Gene Ontology function: GO:0047362 thiosulfate-dithiol sulfurtransferase activity
Cross-references: MetaCyc 2.8.1.5-RXN; MetaCyc 2.8.1.5-RXN; KEGG R05072

Literature: PMID:24253096
